Nap1l2 (MGI:MGI:106654)
Organism: Mus musculus
Type: Gene Ontology causal activity model

Annotated activities:
- Nap1l2 has chromatin binding [direct assay: PMID 17591696]
- Nap1l2 has histone acetyltransferase regulator activity; directly positively regulates (+) histone H3K9 acetyltransferase activity (occurs in neural stem cell) [direct assay: PMID 17591696]
- Nap1l2 has histone acetyltransferase regulator activity; directly positively regulates (+) histone H3K14 acetyltransferase activity (occurs in neural stem cell) [direct assay: PMID 17591696]
- Nap1l2 has histone acetyltransferase regulator activity; directly positively regulates (+) histone acetyltransferase activity (occurs in neural stem cell) [mutant phenotype: PMID 17591696]
- Nap1l2 has histone binding [direct assay: PMID 17591696]
- Nap1l2 acts causally upstream of or within regulation of stem cell division [mutant phenotype: PMID 17591696]
- Nap1l2 acts causally upstream of or within positive regulation of neuron differentiation [mutant phenotype: PMID 17591696]